RHEA:67560: taurocholate + 3'-phosphoadenylyl sulfate = taurocholate 7-sulfate + adenosine 3',5'-bisphosphate + H(+)

Left side:
- taurocholate: CHEBI:36257; formula C26H44NO7S, charge -1; SMILES C[C@H](CCC(=O)NCCS(=O)(=O)[O-])[C@H]1CC[C@H]2[C@@H]3[C@H](O)C[C@@H]4C[C@H](O)CC[C@]4(C)[C@H]3C[C@H](O)[C@]12C
- 3'-phosphoadenylyl sulfate [3'-phosphonato-5'-adenylyl sulfate(4−)]: CHEBI:58339; formula C10H11N5O13P2S, charge -4; SMILES Nc1ncnc2c1ncn2[C@@H]1O[C@H](COP(=O)([O-])OS(=O)(=O)[O-])[C@@H](OP(=O)([O-])[O-])[C@H]1O
Right side:
- taurocholate 7-sulfate [taurocholate 7-sulfate(2−)]: CHEBI:172394; formula C26H43NO10S2, charge -2; SMILES C[C@H](CCC(=O)NCCS(=O)(=O)[O-])[C@H]1CC[C@H]2[C@@H]3[C@H](OS(=O)(=O)[O-])C[C@@H]4C[C@H](O)CC[C@]4(C)[C@H]3C[C@H](O)[C@]12C
- adenosine 3',5'-bisphosphate [adenosine 3',5'-bismonophosphate(4−)]: CHEBI:58343; formula C10H11N5O10P2, charge -4; SMILES Nc1ncnc2c1ncn2[C@@H]1O[C@H](COP(=O)([O-])[O-])[C@@H](OP(=O)([O-])[O-])[C@H]1O
- H(+) [hydron]: CHEBI:15378; formula H, charge 1; SMILES [H+]
Reaction SMILES (left to right): [H][C@@]12C[C@H](O)CC[C@]1(C)[C@@]1([H])C[C@H](O)[C@@]3(C)[C@@]([H])(CC[C@]3([H])[C@H](C)CCC(=O)NCCS(=O)(=O)[O-])[C@]1([H])[C@H](O)C2.NC1=NC=NC2=C1N=CN2[C@@H]1O[C@H](COP(=O)([O-])OS(=O)(=O)[O-])[C@@H](OP(=O)([O-])[O-])[C@H]1O>>[H][C@@]12C[C@H](O)CC[C@]1(C)[C@@]1([H])C[C@H](O)[C@@]3(C)[C@@]([H])(CC[C@]3([H])[C@H](C)CCC(=O)NCCS(=O)(=O)[O-])[C@]1([H])[C@H](OS(=O)(=O)[O-])C2.NC1=NC=NC2=C1N=CN2[C@@H]1O[C@H](COP(=O)([O-])[O-])[C@@H](OP(=O)([O-])[O-])[C@H]1O.[H+]
Status: approved, chemically balanced.

Enzymes curated in Swiss-Prot (1 proteins, 1 organisms):
- Mus musculus (Mouse): Sult2a8, Sulfotransferase 2A8 (Q8BGL3; physiological direction left-to-right; experimental; PMID:28442498, PMID:29685090)

Literature: PMID:29685090, PMID:28442498
